Kcnj8 (MGI:MGI:1100508)
Organism: Mus musculus
Type: Gene Ontology causal activity model

Annotated activities:
- Kcnj8 acts causally upstream of or within defense response to virus [mutant phenotype: PMID 18026101]
- Kcnj8 acts causally upstream of or within heart development (results in development of heart) [mutant phenotype: PMID 18026101]
- Kcnj8 acts causally upstream of or within response to lipopolysaccharide [mutant phenotype: PMID 18026101]
- Kcnj8 acts causally upstream of or within response to exogenous dsRNA [mutant phenotype: PMID 18026101]
Other statements:
- Kcnj8 (located in myofibril) [direct assay: PMID 16085792]